Possible Homo sapiens genes, matched automatically to the figure's text: USP7, USP4, OTUB1, MDM2, USP42, USP29, USP10

Caption: Regulation of the p53-MDM2-MDMX pathway by DUBs. p53 is ubiquitinated by MDM2, which is assisted by MDMX. MDM2 also mediates ubiquitination of MDMX and itself. In addition, ARF-BP1 ubiquitin ligase also mediates p53 ubiquitination. A number of DUBs have been shown to regulate this pathway (see text for details).
Paper: Targeting the ubiquitin-mediated proteasome degradation of p53 for cancer therapy. Tiffany DeVine, et al. Curr Pharm Des. ;19(18):3248-3262. PMC3637405, F2
Pathway figure: Regulation of the p53-MDM2-MDMX pathway by DUBs
